Curated chemical-gene interactions, Comparative Toxicogenomics Database
Organism: organism not stated

The compound results in decreased susceptibility to protein:
- INS (PMID 21802492)

Interactions in context:
- FASN protein results in increased chemical synthesis of the compound (PMID 17283163)
- methyl pyruvate inhibits the reaction [the compound results in decreased susceptibility to INS protein] (PMID 21802492)

Compound: Palmitates (MeSH D010168)
